MNXR174184: C2-domain-containing phosphoinositide 3-kinase

Reaction: H(+) (MNXM1) + ADP (MNXM40333) + 1-PHOSPHATIDYL-1D-MYO-INOSITOL-34-BISPH (MNXM453136) = ATP (MNXM3) + CPD-1108 (MNXM727360)
Mass and charge balanced.
Compounds:
- H(+) (MNXM1; mnx:PROTON), H, charge 1, SMILES [H+]
- ADP (MNXM40333; chebi:456216), C10H12N5O10P2, charge -3, SMILES NC1=NC=NC2=C1N=CN2[C@@H]1O[C@H](COP(=O)([O-])OP(=O)([O-])[O-])[C@@H](O)[C@H]1O
- 1-PHOSPHATIDYL-1D-MYO-INOSITOL-34-BISPH (MNXM453136; seedM:cpd21782), C11H14O19P3*2, charge -5, SMILES [*]C(=O)OC[C@H](COP(=O)([O-])O[C@H]1[C@H](O)[C@@H](O)[C@H](OP(=O)([O-])[O-])[C@@H](OP(=O)([O-])[O-])[C@H]1O)OC([*])=O
- ATP (MNXM3; chebi:30616), C10H12N5O13P3, charge -4, SMILES NC1=NC=NC2=C1N=CN2[C@@H]1O[C@H](COP(=O)([O-])OP(=O)([O-])OP(=O)([O-])[O-])[C@@H](O)[C@H]1O
- CPD-1108 (MNXM727360; seedM:cpd22880), C11H15O16P2*2, charge -3, SMILES [*]C(=O)OC[C@H](COP(=O)([O-])O[C@H]1[C@H](O)[C@@H](O)[C@H](OP(=O)([O-])[O-])[C@@H](O)[C@H]1O)OC([*])=O
EC numbers: 2.7.1.154 (phosphatidylinositol-4-phosphate 3-kinase)

The same reaction in each source database:
- ModelSEED rxn17671 (C2-domain-containing phosphoinositide 3-kinase; 2.7.1.154-RXN.c; ATP:1-phosphatidyl-1D-myo-inositol-4-phosphate 3-phosphotransferase; phosphatidylinositol-4-phosphate 3-kinase; phosphoinositide 3-kinase; type II phosphoinositide 3-kinase): ATP + CPD-1108 = ADP + H+ + 1-PHOSPHATIDYL-1D-MYO-INOSITOL-34-BISPH
